MNXR170550: reaction in the MetaNetX namespace

Reaction: a 1,2-diacyl-sn-glycero-3-phospho-(1D-myo-inositol 4-phosphate) (MNXM1105931) + H2O (WATER) = a 1,2-diacyl-sn-glycero-3-phospho-(1D-myo-inositol) (MNXM1364165) + phosphate (MNXM9)
Mass and charge balanced.
Compounds:
- a 1,2-diacyl-sn-glycero-3-phospho-(1D-myo-inositol 4-phosphate) (MNXM1105931; chebi:58178), C11H15O16P2*2, charge -3, SMILES [*]C(=O)OC[C@H](COP(=O)([O-])O[C@H]1[C@H](O)[C@@H](O)[C@H](OP(=O)([O-])[O-])[C@@H](O)[C@H]1O)OC([*])=O
- H2O (WATER; mnx:WATER), H2O, charge 0, SMILES [H]O[H]
- a 1,2-diacyl-sn-glycero-3-phospho-(1D-myo-inositol) (MNXM1364165; chebi:57880), C11H16O13P*2, charge -1, SMILES [*]C(=O)OC[C@H](COP(=O)([O-])O[C@@H]1[C@H](O)[C@H](O)[C@@H](O)[C@H](O)[C@H]1O)OC([*])=O
- phosphate (MNXM9; chebi:43474), HO4P, charge -2, SMILES [H]OP(=O)([O-])[O-]

The same reaction in each source database:
- Rhea 55652: a 1,2-diacyl-sn-glycero-3-phospho-(1D-myo-inositol 4-phosphate) + H2O = a 1,2-diacyl-sn-glycero-3-phospho-(1D-myo-inositol) + phosphate
